An enzyme

## Reaction
  a carboxybiotinyl-[protein] + n Na+[side 1] + H+[side 2] = CO2 + a biotinyl-[protein] + n Na+[side 2] (n = 1--2)

## Reactions in KEGG
  Carboxybiotinyl-[protein] + H+ <=> Biotinyl-[protein] + CO2 (R09509)

## Substrates
  carboxybiotinyl-[protein]; Na+[side 1]; H+[side 2]

## Products
  CO2; biotinyl-[protein]; Na+[side 2] (n = 1--2)

This enzyme is carboxybiotin decarboxylase.
EC 7.2.4.1
Class: Translocases > Catalysing the translocation of inorganic cations > Linked to decarboxylation
Systematic name: carboxybiotinyl-[protein] carboxy-lyase
Also called: MadB; carboxybiotin protein decarboxylase

## Comment
  The integral membrane protein MadB from the anaerobic bacterium Malonomonas rubra is a component of the multienzyme complex EC 7.2.4.4, biotin-dependent malonate decarboxylase. The free energy of the decarboxylation reaction is used to pump Na+ out of the cell. The enzyme is a member of the Na+-translocating decarboxylase family, other members of which include EC 7.2.4.2 [oxaloacetate decarboxylase (Na+ extruding)] and EC 7.2.4.3 [(S)-methylmalonyl-CoA decarboxylase (sodium-transporting)] [2].

## Orthologs
  carboxybiotin decarboxylase (madB, oadB, K20509)

## History
  EC 7.2.4.1 created 2008 as EC 4.3.99.2, transferred 2018 to EC 7.2.4.1

## References
  Berg M et al. Sequence of a gene cluster from Malonomonas rubra encoding components of the malonate decarboxylase Na+ pump and evidence for their function. Eur J Biochem 245:103-15 (1997) PMID:9128730
  Dimroth P and Hilbi H. Enzymic and genetic basis for bacterial growth on malonate. Mol Microbiol 25:3-10 (1997) PMID:11902724
